An enzyme class
Reactions measured:
- UTP + D-Glucose 1-phosphate <-> Diphosphate + UDPglucose
- UTP + N-Acetyl-D-glucosamine 1-phosphate <-> Diphosphate + UDP-N-acetyl-D-glucosamine
- UTP + N-Acetyl-alpha-D-glucosamine 1-phosphate <-> Diphosphate + UDP-N-acetyl-D-glucosamine
- UTP + N-Acetyl-D-galactosamine 1-phosphate <-> Diphosphate + UDP-N-acetyl-D-galactosamine
- UTP + alpha-D-Glucose 1-phosphate <-> Diphosphate + UDP-D-glucose
- UTP + D-Glucosamine 1-phosphate <-> Diphosphate + UDPglucosamine

EC 2.7.7.23, UDP-N-acetylglucosamine diphosphorylase (SABIO-RK enzyme)
Other names: UTP:N-acetyl-alpha-D-glucosamine-1-phosphate uridylyltransferase; UDP-N-acetylglucosamine pyrophosphorylase; uridine diphosphoacetylglucosamine pyrophosphorylase; UTP:2-acetamido-2-deoxy-alpha-D-glucose-1-phosphate uridylyltransferase; UDP-GlcNAc pyrophosphorylase; GlmU uridylyltransferase; Acetylglucosamine 1-phosphate uridylyltransferase; UDP-acetylglucosamine pyrophosphorylase; uridine diphosphate-N-acetylglucosamine pyrophosphorylase; uridine diphosphoacetylglucosamine phosphorylase; acetylglucosamine 1-phosphate uridylyltransferase
Class: Transferases > Transferring phosphorous-containing groups > Nucleotidyltransferases